Pathway: fatty acid biosynthesis
Organism: Cavia porcellus (Guinea pig)

Class: Lipid metabolism

Member: Peroxisomal trans-2-enoyl-CoA reductase, gene PECR, UniProt Q9JIF5, EC 1.3.1.38
  a (2E)-enoyl-CoA + NADPH + H(+) => a 2,3-saturated acyl-CoA + NADP(+) [RHEA:33763] PMID:10811639
  (2E)-hexenoyl-CoA + NADPH + H(+) => hexanoyl-CoA + NADP(+) [RHEA:44956] PMID:10811639
  (2E)-octenoyl-CoA + NADPH + H(+) => octanoyl-CoA + NADP(+) [RHEA:44952] PMID:10811639
  (2E)-decenoyl-CoA + NADPH + H(+) => decanoyl-CoA + NADP(+) [RHEA:44960] PMID:10811639
  (2E)-dodecenoyl-CoA + NADPH + H(+) => dodecanoyl-CoA + NADP(+) [RHEA:44964] PMID:10811639
  (2E)-tetradecenoyl-CoA + NADPH + H(+) => tetradecanoyl-CoA + NADP(+) [RHEA:44968] PMID:10811639
  Location: Peroxisome
  Function: Participates in chain elongation of fatty acids. Catalyzes the reduction of trans-2-enoyl-CoAs of varying chain lengths from 6:1 to 16:1, having maximum activity with 10:1 CoA. Has no 2,4-dienoyl-CoA reductase activity.
  Evidence for the pathway: experimental (PMID:10811639)
